cd59 (ZFIN:ZDB-GENE-030131-7871)
GO-CAM causal activity model. Organism: Danio rerio.

Annotated activities:
- cd59a has lipopolysaccharide binding [PMID 23707788]
- cd59a has lipoteichoic acid binding [PMID 23707788]
- cd59a acts causally upstream of or within defense response to Gram-negative bacterium [PMID 23707788]
- cd59a acts causally upstream of or within defense response to Gram-positive bacterium [PMID 23707788]
Other statements:
- cd59a (located in membrane) [PMID 23707788]